One subsystem of Curated model of A. baumannii ATCC 19606 (BioModels MODEL2406250008), a genome-scale metabolic model of Acinetobacter baumannii ATCC 19606 = CIP 70.34 = JCM 6841: 2 reactions and 1 gene.

1. (2R,3S)-3-isopropylmalate:NAD+ oxidoreductase, EC 1.1.1.85
   (2R,3S)-3-Isopropylmalate + NAD+ → NADH + (2S)-2-Isopropyl-3-oxosuccinate + H+  (cytoplasm)
   Genes: PROKKA_00709

2. spontaneous, EC 1.1.1.85
   (2S)-2-Isopropyl-3-oxosuccinate → 4-Methyl-2-oxopentanoate + CO2  (cytoplasm)

Subsystem: Valine, leucine and isoleucine biosynthesis; rn01100 Metabolic pathways; rn01110 Biosynthesis of secondary metabolites; rn01210 2-Oxocarboxylic acid metabolism